Relations of Homo sapiens acetoacetyl-CoA(4-) in Recon X, through Pathway Commons
The pairs below are inferred automatically from reactions and complexes. Any citations are for those, not for the pair itself.

acetoacetyl-CoA(4-) is produced from (3S)-3-hydroxy-3-methylglutaryl-CoA [PMID 1358203, 7893153, 11087424, 11108725]; (R)-3-hydroxybutanoyl-CoA(4-) [PMID 10319576, 11111079, 17143551, 17143552]; acetoacetate [PMID 4073493, 7061490, 10964512, 11756565, 12623130, 20102333 and 1 more]; acetyl-CoA(4-) [PMID 3709573, 7911016, 9380443, 11108725]; coenzyme A(4-) [PMID 1358203, 4073493, 7061490, 7893153, 11087424, 11108725 and 3 more]; succinyl-CoA(5-) [PMID 8751852, 10964512, 11756565].
acetoacetyl-CoA(4-) is used to produce (3S)-3-hydroxy-3-methylglutaryl-CoA [PMID 1358203, 7893153, 11087424, 11108725, 11479731]; (R)-3-hydroxybutanoyl-CoA(4-) [PMID 10319576, 11111079, 17143551, 17143552]; ATP(4-) [PMID 12623130]; acetoacetate [PMID 10964512, 11756565, 12623130]; acetyl-CoA(4-) [PMID 3709573]; coenzyme A(4-) [PMID 1358203, 7893153, 7913309, 11087424, 11108725, 11479731 and 1 more]; succinyl-CoA(5-) [PMID 10964512, 11756565].
acetoacetyl-CoA(4-) reacts with Diphosphate [PMID 12623130]; acetyl-CoA(4-) [PMID 1358203, 7893153, 7913309, 11087424, 11108725, 11479731]; adenosine 5'-monophosphate [PMID 12623130]; coenzyme A(4-) [PMID 3709573]; succinate(2-) [PMID 10964512, 11756565].